Automatic matches of the figure's words to Homo sapiens gene names (unchecked): APOC2, APC, APOC1, APOC4, PON1, LY6E, LCAT, APOE, PLTP, APOM, APOD, RBP4, C3, GPLD1, APOA1, SAA1, APOA2, APOA4, IHH, SELL, C4B, TERC, VTN, SAA4, AHSG, B2M

Caption: Global view of biological processes and molecular functions of HDL proteins. Proteins detected in HDL were associated with biological functions using Gene Ontology process annotations. This approach demonstrated significant overrepresentation of proteins involved in several categories, including lipid metabolism (P = 10−15), the immune response (P = 10−6), protease inhibitor activity (P = 10−7), antigen processing (P = 10−3), and the acute-phase response (P = 10−5).
Paper: Proteomic analysis of HDL from inbred mouse strains implicates APOE associated with HDL in reduced cholesterol efflux capacity via the ABCA1 pathway. Nathalie Pamir, et al. J Lipid Res. 2016 Feb;57(2):246-257. PMC4727420, Fig. 2
Pathway figure: Global view of biological processes and molecular functions of HDL proteins
